TXNDC17 (thioredoxin domain containing 17)
Signalling relations curated in SPIKE. Organism: Homo sapiens.

Interacts with: INS (IP) [PMID 16189514]; HLA-B (Y2H) [PMID 17145710, 17353931]; VHL (Y2H) [PMID 17145710]; EPB41 (Y2H) [PMID 17145710, 17353931]